bromobenzene-2,3-oxide hydrolase
KEGG reaction R07072

Equation:
Bromobenzene-2,3-oxide + H2O <=> Bromobenzene-2,3-dihydrodiol

Compounds:
- H2O (C00001, H2O)
- Bromobenzene-2,3-oxide (C14840, C6H5BrO)
- Bromobenzene-2,3-dihydrodiol (C14842, C6H7BrO2)

Substrate-product pairs:
- Bromobenzene-2,3-oxide / Bromobenzene-2,3-dihydrodiol (RC01764)

Pathways:
- Metabolism of xenobiotics by cytochrome P450 (map00980)

Enzymes:
- and (EC 3.3.2.9)

Orthologs:
- microsomal epoxide hydrolase (EPHX1, K01253): human EPHX1
